PRY3, Pry3p (Saccharomyces cerevisiae S288c)

Lipid-related gene in the LIPID MAPS Proteome Database (LMP006927). Gene ID 853367. UniProt P47033.

Synonyms: -
GO process: sterol transport (IMP)
GO component: anchored component of membrane (IEA); extracellular region (IEA); fungal-type cell wall (IDA)
Domains: Allergen V5/Tpx-1-related, conserved site; CAP domain; Cysteine-rich secretory protein, allergen V5/Tpx-1-related